Curated chemical-gene interactions, Comparative Toxicogenomics Database
Organism: Fundulus heteroclitus

Effects on cell and tissue processes:
- the compound inhibits the reaction [[sodium arsenite results in increased excretion] which results in increased transport of Texas red], in Kidney Tubules, Proximal (PMID 36201872)

Compound: Okadaic Acid (MeSH D019319)
